# FadP regulon

Organism: Verminephrobacter eiseniae EF01-2
Source: RegPrecise 3
Regulator type: Transcription factor
Size: 8 genes in 4 operons
Method: comparative genomics reconstruction; positions are relative to the first gene's start codon

Regulated operons:
- fadB-fadA-acdH3. Site: ACGCACGCCCGTTCTT at -40 (score 4.6). Genes: fadB (Veis_1792): Enoyl-CoA hydratase (EC 4.2.1.17) / Delta(3)-cis-delta(2)-trans-enoyl-CoA isomerase (EC 5.3.3.8) / 3-hydroxyacyl-CoA dehydrogenase (EC 1.1.1.35) / 3-hydroxybutyryl-CoA epimerase (EC 5.1.2.3); fadA (Veis_1791): 3-ketoacyl-CoA thiolase (EC 2.3.1.16); acdH3 (Veis_1790): Acyl-CoA dehydrogenase (EC 1.3.99.3).
- etfD. Site: TGGAACGGTCGTTCGC at -103 (score 5). Genes: etfD (Veis_3981): Electron transfer flavoprotein-ubiquinone oxidoreductase (EC 1.5.5.1).
- fadP-acdH. Site: TAGAACGATCGTTCTT at 31 (score 5.7). Genes: fadP (Veis_1225): Predicted transcriptional regulator for fatty acid degradation FadP, TetR family; acdH (Veis_1224): Acyl-CoA dehydrogenase (EC 1.3.99.3).
- acdQ-acdP. Site: ACGAACGATCGTGCTA at -49 (score 5.3). Genes: acdQ (Veis_2104): Acyl-CoA dehydrogenase, long-chain specific, mitochondrial precursor (EC 1.3.99.13); acdP (Veis_2105): Acyl-CoA dehydrogenase family protein.

Biological process: Fatty acid degradation
Regulator family: TetR
Regulator locus tag: Veis_1225
Regulog: FadP - Comamonadaceae
